Target: C6orf141
Organism: Homo sapiens
Identifier: Q5SZD1
Protein name: Uncharacterized protein C6orf141

Regulation collected from pathway and interaction resources:
- AR (Androgen receptor) regulates transcription of C6orf141 [HTRIdb; PMID 20610535]

Intercellular roles and location: intracellular